Enzyme: acrylate reductase
EC 1.3.1.125
Class: Oxidoreductases > Acting on the CH-CH group of donors > With NAD+ or NADP+ as acceptor
Systematic name: propanoate:NAD+ oxidoreductase
Also called: ard (gene name); NADH:acrylate oxidoreductase

Reaction:
propanoate + NAD+ = acrylate + NADH + H+

Reactions in KEGG:
Propanoate + NAD+ <=> Acrylic acid + NADH + H+ (R13136)

Substrates:
propanoate; NAD+

Products:
acrylate; NADH; H+

Pathways:
Propanoate metabolism (map00640)
Metabolic pathways (map01100)

Comment:
The enzyme, characterized from the marine bacterium Vibrio harveyi, enables the organism to utilize acrylate as the terminal electron acceptor for NADH regeneration under anaerobic conditions.

Orthologs:
acrylate reductase (ard, K26355)

History:
EC 1.3.1.125 created 2022

References:
Bertsova YV et al. A Novel, NADH-Dependent Acrylate Reductase in Vibrio harveyi. Appl Environ Microbiol 88:e0051922 (2022) PMID:35612301
